I3L (cpd16243) in ModelSEED biochemistry

Synonyms: indol-3-lactate

Formed in:
- I3L [inside] <=> I3L [outside] (rxn11332)
- NADH + H+ + Indolepyruvate <=> NAD + I3L (rxn11351)